Organism: Homo sapiens

Ligands in cell-cell communication lists:
- VCAM1 (Vascular cell adhesion protein 1): listed by CellTalkDB, Cellinker (via LIANA), LRdb, NicheNet v2; PMID 12082081
- ICAM1 (Intercellular adhesion molecule 1): listed by Cellinker (via LIANA), NicheNet v2
- HAS2 (Hyaluronan synthase 2): listed by NicheNet v2
- L1CAM (Neural cell adhesion molecule L1): listed by NicheNet v2
- SDC2 (Syndecan-2): listed by NicheNet v2

Receptor: EZR
Protein name: Ezrin